Prostaglandins E
Ovis aries, Comparative Toxicogenomics Database, MeSH D011458

Interactions in context:
- LHB protein results in increased secretion of Prostaglandins E (PMID 17991618)
